AMP biosynthesis via de novo pathway in Escherichia coli O139:H28 (strain E24377A / ETEC)

Class: Purine metabolism

Sub-pathway: AMP from IMP
Step 1 of 2: Adenylosuccinate synthetase, gene purA (EcE24377A_4736), UniProt A7ZV47, EC 6.3.4.4
  IMP + L-aspartate + GTP = N(6)-(1,2-dicarboxyethyl)-AMP + GDP + phosphate + 2 H(+) [RHEA:15753]
  Cofactors: Mg(2+)
  Location: Cytoplasm
  Evidence for the pathway: by sequence model
